Organism: Homo sapiens

Regulation collected from pathway and interaction resources:
1. TP53 (Cellular tumor antigen p53) induces transcription of [this gene product] [KEGG, RegNetwork, TRED, TRRUST, DoRothEA confidence A; PMID 12135761]

Intercellular roles and location: ecm, intracellular, secreted

Target: PRG3
Identifier: Q9Y2Y8
Protein name: Proteoglycan 3